SynGO synapse annotation of Rpl23
GO-CAM causal activity model. Organism: Rattus norvegicus.
Rationale: PSD fractions were prepared from rat forebrains and cerebellums and subjected to mass spectrometry. 13/11/2017 Pim - Proteins are compared as ratio's between forebrain and cerebellum abundance implying expression in both brain area's.. Experimental description: Subspecies, age or other: not specified.

Annotated activities:
1. activity of Rpl23 [cell fractionation, mass spectrometry: PMID 16507876]
   occurs in: postsynaptic density (part of forebrain) [PMID 16507876]

2. activity of Rpl23 [cell fractionation, mass spectrometry: PMID 16507876]
   occurs in: postsynaptic density (part of cerebellum) [PMID 16507876]

Gene products: Rpl23